Smallbone2013 - Yeast metabolic model with modular rate law, merged with Pritchard 2002 (BioModels BIOMD0000000473): Aflatoxin biosynthesis
Organism: Saccharomyces cerevisiae S288C
1 reaction.
The model assigns no subsystems; reactions are grouped by the KEGG pathway of their KEGG reaction, so a group may be only a fragment of its pathway.

- acetyl-CoA + ATP + bicarbonate <=> ADP + malonyl-CoA + phosphate in the cell. acetyl-Coa carboxylase, no gene assigned. KEGG R00742.